FOXG1 (forkhead box G1)
Homo sapiens, CollecTRI

Content: signed transcription factor to target gene interactions collected from curated and text-mined resources

Activated targets (1):
- CCNA2 (cyclin A2): ExTRI, NTNU curated; PMID 11387330

Repressed targets (6):
- SERPINE1 (serpin family E member 1): ExTRI, GEREDB; PMID 11387330
- HES1 (hes family bHLH transcription factor 1): GEREDB; PMID 11238932
- SLIT3 (slit guidance ligand 3): Pavlidis2021; PMID 30392794
- ROBO1 (roundabout guidance receptor 1): Pavlidis2021; PMID 30392794
- CDKN1A (cyclin dependent kinase inhibitor 1A): GEREDB, TRRUST; PMID 17522785, 19755996
- RELN (reelin): Pavlidis2021; PMID 30392794

Targets with no sign in the literature, counted as activated by default (10):
- GDF11 (growth differentiation factor 11): ExTRI; PMID 19297409
- TLE6 (TLE family member 6, subcortical maternal complex member): ExTRI; PMID 16314515
- NCOA3 (nuclear receptor coactivator 3): ExTRI; PMID 23660594
- PAX6 (paired box 6): ExTRI; PMID 21418559
- TLE1 (TLE family member 1, transcriptional corepressor): ExTRI; PMID 16314515
- CDKN2B (cyclin dependent kinase inhibitor 2B): ExTRI; PMID 11387330
- MYH6 (myosin heavy chain 6): ExTRI; PMID 8428936
- FOXG1 (forkhead box G1): ExTRI; PMID 11238932, 23660594
- FOXD1 (forkhead box D1): GEREDB; PMID 19450575
- PGF (placental growth factor): ExTRI; PMID 13678594
